Pathway figure: Bioinformatics evidence linking C11orf54 to the unassigned pentose pathway reaction
Paper: C11orf54 catalyzes L-xylulose formation in human metabolism. Marco Malatesta, et al. Proc Natl Acad Sci U S A. 2025 Jul 30;122(31). PMC12337341, F2
Candidate Homo sapiens genes, from OCR of the figure and alias matching: DCXR, CRYL1, XYLB, SORD

Caption: Bioinformatics evidence linking C11orf54 to the unassigned pentose pathway reaction. (A) Network of significant cotr associations involving C11orf54 and pentose pathway genes (B) Part of the KEGG glucuronate/pentose pathway module highlighting coevolving reactions; the unassigned 3-Dehydro-L-gulonate decarboxylase (EC 4.1.1.34) is marked with an asterisk. (C) Structural overlap between C11orf54 (1XCR, slate blue) and ALDC (4BT2, purple); a zoom-in of the zinc-binding region is shown in the inset, showing Zn2+ coordination bonds (yellow dashes) and C11orf54 residues (sticks). (D) Comparison of the ALDC and 4.1.1.34 reactions highlighting their chemical similarity; the analogous parts of the two β-keto acid substrates are in red. (E) Evidence of functional association between the DUF1907 domain of C11orf54 and 3HCDH domains of CRYL1 provided by domain fusion in rotifers
